RHEA:24276: acetate kinase (diphosphate)

Enzyme classification: EC 2.7.2.12, acetate kinase (diphosphate)
Equation: acetate + diphosphate = acetyl phosphate + phosphate
Left side:
- acetate: CHEBI:30089; formula C2H3O2, charge -1; SMILES CC(=O)[O-]
- diphosphate [diphosphate(3−)]: CHEBI:33019; formula HO7P2, charge -3; SMILES O=P([O-])([O-])OP(=O)([O-])O
Right side:
- acetyl phosphate [acetyl phosphate(2−)]: CHEBI:22191; formula C2H3O5P, charge -2; SMILES CC(=O)OP(=O)([O-])[O-]
- phosphate [hydrogenphosphate]: CHEBI:43474; formula HO4P, charge -2; SMILES O=P([O-])([O-])O
Reaction SMILES (left to right): CC(=O)[O-].O=P([O-])([O-])OP(=O)([O-])O>>CC(=O)OP(=O)([O-])[O-].O=P([O-])([O-])O
Status: approved, chemically balanced.
Gene Ontology function: GO:0047601 acetate kinase (diphosphate) activity
Cross-references: MetaCyc ACETATE-KINASE-PYROPHOSPHATE-RXN; KEGG R00320

Literature: PMID:172079
